probable 2-hydroxyacid dehydrogenase (PA3896)

Organism: Pseudomonas aeruginosa PAO1
Location: Cytoplasmic
General function: metabolic process, oxidation-reduction process
Specific function: oxidoreductase activity, acting on the CH-OH group of donors, NAD or NADP as acceptor, NAD binding